Arpp21, Stim1, Stim2, Camk4 mouse PMID:38467629
Organism: Mus musculus
Type: Gene Ontology causal activity model
Gene products: Arpp21, Camk4, Rag1, Stim1, Stim2

Activities:
1. mRNA 3'-UTR binding, enabled by Arpp21 [PMID 38467629]
   occurs in: thymocyte [PMID 38467629]

2. activity of Arpp21 [PMID 38467629]
   is causally upstream of or within step 3 (gene expression) [PMID 38467629]

3. gene expression
   input: Rag1 [PMID 38467629]

4. activity of Arpp21 [PMID 38467629]
   is causally upstream of or within T cell receptor signaling pathway [PMID 38467629]

5. activity of Arpp21 [PMID 38467629]
   is causally upstream of or within calcium-mediated signaling [PMID 38467629]

6. activity of Stim1 [PMID 38467629]
   is causally upstream of or within step 7 (gene expression) [PMID 38467629]

7. gene expression
   input: Arpp21 [PMID 38467629]

8. activity of Stim2 [PMID 38467629]
   is causally upstream of or within step 9 (gene expression) [PMID 38467629]

9. gene expression
   input: Arpp21 [PMID 38467629]

10. activity of Camk4 [PMID 38467629]
   is causally upstream of or within step 11 (gene expression) [PMID 38467629]

11. gene expression
   input: Arpp21 [PMID 38467629]

12. activity of Stim1 [PMID 38467629]
   is causally upstream of or within step 13 (protein catabolic process) [PMID 38467629]

13. protein catabolic process
   input: Arpp21 [PMID 38467629]

14. activity of Stim2 [PMID 38467629]
   is causally upstream of or within step 15 (protein catabolic process) [PMID 38467629]

15. protein catabolic process
   input: Arpp21 [PMID 38467629]

16. activity of Camk4 [PMID 38467629]
   is causally upstream of or within step 17 (protein catabolic process) [PMID 38467629]

17. protein catabolic process
   input: Arpp21 [PMID 38467629]

18. activity of Arpp21 [PMID 38467629]
   is causally upstream of or within cell differentiation [PMID 38467629]

19. activity of Arpp21 [PMID 38467629]
   is causally upstream of or within multicellular organism development [PMID 38467629]